RBFOX1 role in stress resilience and chronic stress recovery: proposed mechanism of action
rbfox1 LoF mutants show disrupted bdnf/trkb2 and crhb/nr3c2 expression and increased cortisol levels during development coupled with signs of allostatic overload in adulthood. Adele Leggieri, et al. Transl Psychiatry. 2025;15(NA). PMC12686537, F5

A In response to stressful challenges (yellow flash), BDNF expression levels increase, stimulating CRH transcription via TRKB.FL/TK+ (yellow pathway). At the same time, stress triggers also PACAP transcription (red pathway) and OTP-mediated transcription of RBFOX1 and CRH (blue pathway). PACAP stimulates CRH transcription via PAC1-short and inhibits CRH transcription via PAC1-hop. PACAP binding to PAC1-short also increases BDNF transcription (red line) and enhances TRKB.FL/TK+ activity (red line). RBFOX1 functions as a “switch” maintaining the balance between full-length/truncated TRKB isoforms (promoting TRKB mRNA stability and/or alternative splicing): during the stress recovery phase, RBFOX1 switches the balances in support of TRKB.T1/TK- isoform, decreasing CRH levels and turning off the HPA axis. B RBFOX1 deletion leads to an increase in BDNF expression levels (yellow arrow and white box) and an unbalance between TRKB.FL/TK+ (increased) and TRKB.T1/TK- (decreased) isoforms. Such dysregulation ultimately leads to an increase in CRH transcription (and possible hyperactivation of the HPA axis) and increase in PAC1-hop levels as possible compensatory mechanism. Our data suggest that RBFOX1-mediated regulation of TRKB.T1/TK- mRNA stability and/or alternative splicing is necessary to promote neuroplasticity and stress resilience

Possible Homo sapiens genes, matched automatically to the figure's text: RBFOX1, OTP, RBX1, CRH, BDNF
